Ecdysteroid biosynthesis in Drosophila melanogaster (Fruit fly)

Class: Steroid biosynthesis

Member: Cytochrome P450 302a1, mitochondrial, gene dib, UniProt Q9NGX9, EC 1.14.15.44
  2,22-dideoxyecdysone + 2 reduced [adrenodoxin] + O2 + 2 H(+) = 2-deoxyecdysone + 2 oxidized [adrenodoxin] + H2O [RHEA:82055] PMID:12177427
  Cofactors: heme
  Location: Mitochondrion membrane
  Function: Required for CNS development; negatively regulates glial cell division in the embryonic midline. Involved in the metabolism of insect hormones; responsible for ecdysteroid C22-hydroxylase activity. May be involved in the breakdown of synthetic insecticides.
  Evidence for the pathway: experimental (PMID:14610274)
Member: Cytochrome P450 306a1, gene phtm, UniProt Q9VWR5, EC 1.14.15.-
  2,22,25-trideoxyecdysone + 2 reduced [adrenodoxin] + O2 + 2 H(+) = 2,22-dideoxyecdysone + 2 oxidized [adrenodoxin] + H2O [RHEA:82347] PMID:15350618
  Cofactors: heme
  Location: Endoplasmic reticulum membrane; Peripheral membrane protein. Microsome membrane; Peripheral membrane protein
  Evidence for the pathway: experimental (PMID:15350618)
Member: Cytochrome P450 315a1, mitochondrial, gene sad, UniProt Q9VGH1, EC 1.14.15.-
  2-deoxyecdysone + 2 reduced [adrenodoxin] + O2 + 2 H(+) = ecdysone + 2 oxidized [adrenodoxin] + H2O [RHEA:82351] PMID:12177427
  2,22-dideoxyecdysone + 2 reduced [adrenodoxin] + O2 + 2 H(+) = 22-deoxyecdysone + 2 oxidized [adrenodoxin] + H2O [RHEA:83255] PMID:12177427
  Cofactors: heme
  Location: Mitochondrion membrane
  Evidence for the pathway: experimental (PMID:14610274)
Member: Ecdysone 20-monooxygenase, gene shd, UniProt Q9VUF8, EC 1.14.99.22
  ecdysone + AH2 + O2 = 20-hydroxyecdysone + A + H2O [RHEA:14021] PMID:14610274
  Cofactors: heme
  Location: Mitochondrion membrane
  Function: Required for CNS development; midline glial cells. Involved in the metabolism of insect hormones; responsible for all ecdysone 20-monooxygenase activity during embryonic, larval and adult stages. May be involved in the breakdown of synthetic insecticides.
  Evidence for the pathway: experimental (PMID:14610274)
